Pathway figure: Human D-aspartate Oxidase: A Key Player in D-aspartate Metabolism
Paper: Human D-aspartate Oxidase: A Key Player in D-aspartate Metabolism. Loredano Pollegioni, et al. Front Mol Biosci. 2021;8:689719. PMC8260693, F1
Text mining of the figure suggests these Mus musculus genes: thf, gs, Gs

Caption: Schematic representation of the D-Asp, D-Ser and Glu pathways at tripartite synapsis. In the brain, D-Asp and DASPO are primarily present in neurons, within the peroxisomes. D-Asp biosynthetic pathway is still debated: the presence of an enzyme acting as an aspartate racemase has been proposed. L-Ser is largely synthesized in astrocytes from the glycolytic intermediate 3-phosphoglycerate (3PG), through the so called “phosphorylated pathway” (PP). L-Ser is released from astrocytes by the alanine/serine/cysteine/threonine transporter-1 (ASCT1) and is then taken up into neurons via transporter(s), where it is converted to D-Ser by serine racemase (SR). D-Ser is then released at the synapsis by the alanine-serine-cysteine-1 transporter (Asc-1, at least in part), where it binds to NMDA receptors at the coagonist regulatory site. Finally, it is removed from the synaptic cleft by reuptake into astrocytes where it is catabolized by DAAO, which activity is controlled by the interaction with the regulatory protein pLG72. Notably, L-Ser is also converted into glycine (the other coagonist of the NMDA receptor) by the enzyme serine hydroxymethyltransferase (SHMT). In neurons, the principal agonist of NMDA receptors, Glu is mainly produced from the reaction catalyzed by phosphate-activated glutaminase (PAG) and uploaded in vesicles through the vesicular glutamate transporter (VGlut), for the subsequent synaptic release and post-synaptic neurons stimulation. Glu signal is terminated by the uptake into astrocytes that occurs through the amino acid transporters (EEAT). In glial cells, Glu is converted to Gln via glutamine synthetase (GS) or 2-oxoglutarate by glutamate dehydrogenase or aspartate aminotransferase (GDH and AspAT) for subsequent oxidative metabolism in the Krebs cycle. Gln is then shuttled back to neurons. 2-OG = 2-oxoglutarate; OAA = oxaloacetate.
